Pathway: L-valine biosynthesis
Organism: Desulfatibacillum aliphaticivorans

Class: Amino-acid biosynthesis

Sub-pathway: L-valine from pyruvate
Step 3 of 4: Dihydroxy-acid dehydratase, gene ilvD (Dalk_0559), UniProt B8FHH7, EC 4.2.1.9
  (2R)-2,3-dihydroxy-3-methylbutanoate => 3-methyl-2-oxobutanoate + H2O [RHEA:24809]
  (2R,3R)-2,3-dihydroxy-3-methylpentanoate => (S)-3-methyl-2-oxopentanoate + H2O [RHEA:27694]
  Cofactors: [2Fe-2S] cluster, Mg(2+)
  Evidence for the pathway: by sequence model
